Methylglyoxal degradation in Jannaschia sp. (strain CCS1)

Class: Secondary metabolite metabolism

Sub-pathway: (R)-lactate from methylglyoxal
Step 2 of 2: Hydroxyacylglutathione hydrolase, gene gloB (Jann_1042), UniProt Q28TK3, EC 3.1.2.6
  an S-(2-hydroxyacyl)glutathione + H2O = a 2-hydroxy carboxylate + glutathione + H(+) [RHEA:21864]
  Cofactors: Zn(2+)
  Function: Thiolesterase that catalyzes the hydrolysis of S-D-lactoyl-glutathione to form glutathione and D-lactic acid.
  Evidence for the pathway: by sequence model
